# The Pore-Forming β-Defensin (β-Defensin) Family (TC 1.C.85)

Transporter Classification Database family. Class 1: Channels/Pores; subclass 1.C: Pore-Forming Toxins (Proteins and Peptides). Superfamily: Defensin Superfamily. 21 transport systems.

1.C.85.1.1  β-defensin-1Animalsβ-defensin-1 of Homo sapiens (P60022)
  Substrates: molecule
  Protein: DEFB1 (P60022) - Beta-defensin 1 - Homo sapiens (Human) - 1 TMS - Secreted
  Structures: 1E4S, 1IJU, 1IJV, 1KJ5, 2NLB, 2NLC, 2NLD, 2NLE, 2NLF, 2NLG, 2NLH, 2NLP, 2NLQ, 2NLS, 2PLZ
  OMIM: 602056
  PMIDs: 9268634, 9070620, 15489334, 7628632, 12010514, 11486002, 11714914
  Pfam: PF00711

1.C.85.1.2  β-defensin-2Animalsβ-defensin 2 of Homo sapiens (O15263)
  Substrates: molecule
  Protein: DEFB4A (O15263) - Defensin beta 4A - Homo sapiens (Human) - 1 TMS - Secreted
  Structures: 1E4Q, 1FD3, 1FD4, 1FQQ, 6CS9
  OMIM: 602215
  PMIDs: 9202117, 9831658, 10603376, 10837369, 15489334, 12010514, 10906336, 11714914
  Pfam: PF00711

1.C.85.1.3  β-defensin-3 of 67 aas and 1 N-terminal TMS. Canine BD103 (van Damme et al. 2009) is 79% identical.
  Example: β-defensin-3 of Homo sapiens (P81534) [Animals]
  Substrates: molecule
  Protein: DEFB103A (P81534) - Beta-defensin 103 - Homo sapiens (Human) - 1 TMS - Secreted
  Structures: 1KJ6
  OMIM: 606611
  PMIDs: 11085990, 11702237, 11223260, 11741980
  Pfam: PF00711

1.C.85.1.4  β-defensin-14Animalsβ-defensin-14 of Mus musculus (Q7TNV9)
  Substrates: molecule
  Protein: Defb14 (Q7TNV9) - Beta-defensin 14 - Mus musculus (Mouse) - 1 TMS - Secreted
  PMIDs: 15489334
  Pfam: PF00711

1.C.85.1.5  Epididymus sperm-associated antigen (EP2E)
  Example: EP2E of Homo sapiens (Q9H4P9) [Mammals]
  Substrates: molecule
  Protein: SPAG11B (Q9H4P9) - Sperm-associated antigen 11B - Homo sapiens (Human) - Secreted
  PMIDs: 11259252
  Pfam: PF00711

1.C.85.1.6  β-defensin-2 of 71 aas and 1 TMS
  Example: Defensin β2 of Mus musculus [Animals]
  Substrates: molecule
  Protein: Defb2 (Q32MH3) - Defensin beta 2 - Mus musculus (Mouse) - 1 TMS

1.C.85.1.7  β-defensin 11 of 69 aas and 1 TMS
  Example: Defb11 of Rattus norvegicus [Animals]
  Substrates: molecule
  Protein: Defb11 (Q32ZI0) - Beta-defensin 11 - Rattus norvegicus (Rat) - 1 TMS - Secreted

1.C.85.1.8  β-Defensin 3 (BD3) of 63 aas and 1 TMS (Colavita et al. 2015). Sass et al. 2008 have proposed that interference with the organisation of membrane-bound multienzyme complexes such as the electron transport chain and the cell wall biosynthetic complex rather than on formation of defined transmembrane pores is responsible for death of Staphylococcus aureus (Sass et al. 2008). However, BD3 selectively inhibits mouse Kv1.6 and human KCNQ1/KCNE1 channels with IC50 values of 0.6 μM and 1.2 μM, respectively (Zhang et al. 2018).
  Example: BD3 pf Mus musculus
  Substrates: molecule
  Protein: Defb3 (Q9WTL0) - Beta-defensin 3 - Mus musculus (Mouse) - 1 TMS - Secreted

1.C.85.1.9  Canine β-defensin-1, cBD1, of 41 aas and 1 N-terminal TMS. Production of beta-defensins constitutes an important role in skin defense, and variable expression of three cBDs in different organ systems of the dog has been observed. In skin, three beta-defensins, cBD1, cBD103 and cBD107, were extensively expressed (van Damme et al. 2009). There is a possible defect in the innate immune response of dogs with atopic dermatitis. cDB1 may be a marker for Leishmania infantum infection in dogs (da Silva et al. 2017).
  Example: Defensin 1 of Canis lupus familiaris (Dog) (Canis familiaris)
  Substrates: molecule
  Protein: B0FF13 - Beta-defensin 1 - Canis lupus familiaris (Dog)

1.C.85.1.10  Canine β-defensin 107, cBD107, of 70 aas and 1 N-terminal TMS (van Damme et al. 2009).
  Example: cBD107 of Canis lupus familiaris (Dog) (Canis familiaris)
  Substrates: molecule
  Protein: Q30KU6 - Beta-defensin - Canis lupus familiaris (Dog) - 1 TMS - Secreted

1.C.85.1.11  Porcine β-defensin-2 of 69 aas and 1 N-terminal TMS. Porcine beta defensin 2 (pBD2) caused the bacterial membranes to be broken, bulging, and perforated (Zhang et al. 2020). pBD2 may have multiple modes of action, but the main mechanism by which pBD2 kills S. aureus is the destruction of the membrane. It is 63% identical to human β-defensin-1.
  Example: pBP2 of Sus scrofa
  Substrates: molecule
  Protein: AAR90346 - AAR90346.1 beta-defensin 2 - Sus scrofa - 1 TMS

1.C.85.2.1  Myotoxin-4 or Crotamine-4. It specifically modifies voltage-sensitive Na+channels, inhibits K+ channels and exhibits analgesic effects. This snake myotoxin family member is a cationic peptide with multiple functions. It acts as a cell-penetrating peptide (CPP), and has antimicrobial activities, causes hind limb paralysis, and gives rise to severe muscle necrosis by a non-enzymatic mechanism. As a cell-penetrating peptide, crotamine has high specificity for actively proliferating cells, and it interacts inside the cell with subcellular and subnuclear structures, like vesicular compartments, chromosomes and centrioles (Hayashi et al. 2008). The toxin selectively inhibits Kv1.1/KCNA1, Kv1.2/KCNA2 and Kv1.3/KCNA3 channels with IC50 values of 369, 386 and 287 nM, respectively (Peigneur et al. 2012). Crotamine shows antibacterial activity against E. coli and B. subtilis, and antifungal activity against Candida spp., Trichosporon spp. and C. neoformans. It kills bacteria through membrane permeabilization (Kerkis et al. 2004).
  Example: Myotoxin-4 of Crotalus durissus terrificus (P24334) [Snakes]
  Substrates: molecule
  Protein: P24334 - Myotoxin-4 - Crotalus durissus terrificus (South American rattlesnake) - Secreted
  PMIDs: 2389256
  Pfam: PF00819

1.C.85.2.2  Crotamine-IV-2 toxin of 42 aas and 0 TMSs. Croamines are cationic peptides that possess multiple functions. hey act as cell-penetrating peptides (CPPs), as potent voltage-gated potassium channel inhibitors and as antimicrobial agents (Hayashi et al. 2008). As an antimicrobial peptide, crotamine shows antibacterial activity against E.coli and B.subtilis, and antifungal activity against Candida spp., Trichosporon spp. and C. neoformans. It kills bacteria through membrane permeabilization (Hayashi et al. 2008). It selectively inhibits Kv1.1/KCNA1, Kv1.2/KCNA2 and Kv1.3/KCNA3 channels (Peigneur et al. 2012). It is also hemolytic (Oguiura et al. 2011).
  Example: Croamine-IV-2 of Crotalus durissus cumanensis [Animals]
  Substrates: molecule
  Protein: P86193 - Crotamine-IV-2 - Crotalus durissus cumanensis (South American rattlesnake) - Secreted

1.C.85.2.3  β-defensin-like protein of 63 aas and 1 TMS
  Example: defensin-like protein of Bothrops matogrossensis (Pitviper) (Bothrops neuwiedi matogrossensis) [Animals]
  Substrates: molecule
  Protein: M1KKQ8 - Beta-defensin-like protein - Bothrops matogrossensis (Pitviper) - 1 TMS

1.C.85.2.4  Crotamine-like precursor of 76 aas and 1 TMS.
  Example: Crotamine-like peptide of Thamnodynastes strigatus (Coastal house snake) [Animals]
  Substrates: molecule
  Protein: H2FLD7 - Crotamine-like - Thamnodynastes strigatus (Coastal house snake) - 1 TMS

1.C.85.3.1  Epithelial Gallinacin-1α. The full length antimicrobial peptide precursor is CHP2. Attacks bacteria and fungi.
  Example: Gallinacin 1α of Gallus gallus (P46157) [Birds]
  Substrates: molecule
  Protein: P46157 - Gallinacin-1 alpha - Gallus gallus (Chicken) - 2 TMS - Secreted
  PMIDs: 11254635, 8150085, 7964174
  Pfam: PF00711

1.C.85.3.2  β-defensin prepropeptide of 59 aas and 2 TMSs.
  Example: β-defensin of Meleagris gallopavo (turkey) [Animals]
  Substrates: molecule
  Protein: Q9DG57 - Beta-defensin prepropeptide - Meleagris gallopavo (Common turkey) - 2 TMS

1.C.85.3.3  Avian beta-defensin, 5beta of 66 aas and 1 TMS.
  Example: Beta-defensin of Columba livia (domestic pigeon) [Animals]
  Substrates: molecule
  Protein: I0CCA4 - Avian beta-defensin 5beta - Columba livia (Domestic pigeon) - 1 TMS

1.C.85.4.1  Helofensin-1 lethal toxin of 183 aas (PMID 19837656). This toxin possesses an inhibitory effect on electrical stimulation of the isolated hemi-diaphragm of mice. Neither hemorrhagic nor hemolytic activities were detected, but Huang et al. 2016 reported it to be a membrane active protein.
  Example: Helofensin-1 of Heloderma suspectum cinctum (Banded Gila monster)
  Substrates: molecule
  Protein: C6EVG6 - Helofensin-1 - Heloderma suspectum cinctum (Banded Gila monster) - 1 TMS - Secreted

1.C.85.4.2  Helofensin-3 (90% identical to helofensin-1) of 182 aas. A lethal toxin.
  Example: Helofensin-3 of Heloderma suspectum cinctum (Banded Gila monster)
  Substrates: molecule
  Protein: D2X5W4 - Helofensin-3 - Heloderma suspectum cinctum (Banded Gila monster) - 1 TMS - Secreted

1.C.85.4.3  Uncharacterized protein of 172 aas
  Example: UP of Nematostella vectensis (Starlet sea anemone)
  Protein: A7SCE9 - Predicted protein - Nematostella vectensis (Starlet sea anemone)